Regulated entity: IL2RA
Type: protein
Organism: Homo sapiens
Identifier: P01589
Protein name: Interleukin-2 receptor subunit alpha

Curated causal relations that act on it:
1. IL2 (Interleukin-2) up-regulates IL2RA by binding.
  Evidence (PMID 16477002; Homo sapiens): Il-2 is a cytokine that functions as a growth factor and central regulator in the immune system and mediates its effects through ligand-induced hetero-trimerization of the receptor subunits il-2r alpha, il-2r beta, and gamma(c).
2. 125-L-serine-2-133-interleukin 2 (human reduced) (small molecule) up-regulates the activity of IL2RA by chemical activation.
  Evidence (PMID 18031103; Homo sapiens): Aldesleukin (recombinant IL-2) has similar pharmacodynamic properties to endogenous IL-2 and, when administered to patients with cancer, stimulates the antitumour immune response.
3. denileukin diftitox (small molecule) up-regulates the activity of IL2RA by chemical activation.
  Evidence (PMID 15757436; Homo sapiens): Denileukin diftitox (DAB389IL-2; Ontak) is a novel recombinant fusion protein approved by the US Food and Drug Administration for the treatment of relapsed or refractory cutaneous T-cell lymphoma. It consists of fragments of diphtheria toxin linked to human interleukin-2 and works by targeting the high-affinity interleukin-2 receptor expressed on malignant cells.
4. ELF1 (ETS-related transcription factor Elf-1) increases the expression of IL2RA by transcriptional regulation (indirect).
  Evidence (PMID 7862168; Homo sapiens, JURKAT cell; 2): The interleukin 2 receptor alpha-chain (IL-2R alpha) gene is rapidly and potently induced in T cells in response to mitogenic stimuli. Previously, an inducible enhancer between nucleotides -299 and -228 that contains NF-kappa B and CArG motifs was identified. We now report the characterization of a second essential positive regulatory element located between nucleotides -137 and -64 that binds Elf-1 and HMG-I(Y). Transcription from the IL-2R alpha promoter was inhibited when either the Elf-1 or the HMG-I(Y) binding site was mutated. Coexpression of both proteins activated transcription of the -137 to -64 element in COS-7 cells.
5. HMGB1 (High mobility group protein B1) increases the expression of IL2RA by transcriptional regulation (indirect).
  Evidence (PMID 7862168; Homo sapiens, JURKAT cell; 2): The interleukin 2 receptor alpha-chain (IL-2R alpha) gene is rapidly and potently induced in T cells in response to mitogenic stimuli. Previously, an inducible enhancer between nucleotides -299 and -228 that contains NF-kappa B and CArG motifs was identified. We now report the characterization of a second essential positive regulatory element located between nucleotides -137 and -64 that binds Elf-1 and HMG-I(Y). Transcription from the IL-2R alpha promoter was inhibited when either the Elf-1 or the HMG-I(Y) binding site was mutated. Coexpression of both proteins activated transcription of the -137 to -64 element in COS-7 cells.
6. NOTCH1 (Neurogenic locus notch homolog protein 1) increases the expression of IL2RA by transcriptional regulation (indirect).
  Evidence (PMID 10933396; Homo sapiens, thymoma cell): Activation of notch1 signaling in dp thymocytes and thymoma cell lines results in the upregulation of cd25 and cd44 expression.
7. PRKCA (Protein kinase C alpha type) acts, with unknown effect, on IL2RA by phosphorylation at Thr271 (RQRKSRRtI), Ser268 (WQRRQRKsRRTI).
  Evidence (PMID 2303462; Homo sapiens, T-lymphocyte): The interleukin-2 (il-2) receptor, the leukocyte-specific membrane glycoprotein, t200, and the class i major histocompatibility antigens (hla) have been identified as substrates for protein kinase c from these studies, it was concluded that ser-247 is the major site of phosphorylation in the il-2 receptor and that thr-250 is a minor site.